Organism: Prochlorococcus marinus (strain NATL2A)

Sub-pathway: L-tryptophan from chorismate
Step 2 of 5: Anthranilate phosphoribosyltransferase, gene trpD (PMN2A_0258), UniProt Q46L78, EC 2.4.2.18
  N-(5-phospho-beta-D-ribosyl)anthranilate + diphosphate = 5-phospho-alpha-D-ribose 1-diphosphate + anthranilate [RHEA:11768]
  Cofactors: Mg(2+)
  Function: Catalyzes the transfer of the phosphoribosyl group of 5-phosphorylribose-1-pyrophosphate (PRPP) to anthranilate to yield N-(5'-phosphoribosyl)-anthranilate (PRA).
  Evidence for the pathway: by sequence model
Step 4 of 5: Indole-3-glycerol phosphate synthase, gene trpC (PMN2A_0863), UniProt Q46JH4, EC 4.1.1.48
  1-(2-carboxyphenylamino)-1-deoxy-D-ribulose 5-phosphate + H(+) = (1S,2R)-1-C-(indol-3-yl)glycerol 3-phosphate + CO2 + H2O [RHEA:23476]
  Evidence for the pathway: by sequence model
Step 5 of 5: Tryptophan synthase alpha chain, gene trpA (PMN2A_0008), UniProt Q46LX8, EC 4.2.1.20
  (1S,2R)-1-C-(indol-3-yl)glycerol 3-phosphate + L-serine = D-glyceraldehyde 3-phosphate + L-tryptophan + H2O [RHEA:10532]
  Evidence for the pathway: by sequence model
Step 5 of 5: Tryptophan synthase beta chain, gene trpB (PMN2A_1531), UniProt Q46HK9, EC 4.2.1.20
  (1S,2R)-1-C-(indol-3-yl)glycerol 3-phosphate + L-serine = D-glyceraldehyde 3-phosphate + L-tryptophan + H2O [RHEA:10532]
  Cofactors: pyridoxal 5'-phosphate
  Evidence for the pathway: by sequence model

Pathway: L-tryptophan biosynthesis (amino-acid biosynthesis) in Prochlorococcus marinus (strain NATL2A).
